St6gal1: innate immunity interactions
Curated in InnateDB. Organism: Mus musculus.

- Sox2 physically associates with St6gal1 gene (physical association; St6gal1 DNA). chromatin immunoprecipitation assay, squamous epithelial cell, squamous cell carcinoma cell, PMID 24909994